Pathway figure: Schematic diagram showing the NAD+ metabolic pathway
Paper: Nmnat1 Deficiency Causes Mitoribosome Excess in Diabetic Nephropathy Mediated by Transcriptional Repressor HIC1. Kazuhiro Hasegawa, et al. Int J Mol Sci. 2024 Jun;25(12). PMC11204038, F1
Automatic matches of the figure's words to Homo sapiens gene names (unchecked): NMRK2, NMRK1, CYP2E1, NAMPT, NNMT, SIRT1

Caption: Schematic diagram showing the NAD+ metabolic pathway. NPT, nicotinic acid phosphoribosyltransferase; NMNAT, nicotinamide mononucleotide adenylyl transferase; NRK, nicotinamide riboside kinase; 5′-NT, 5′-nucleotidase; iNampt, intracellular NAM phosphoribosyl transferase; SIRT1, Sirtuin1; CYP2E1, cytochrome P450 2E1; NNMT, nicotinamide N-methyltransferase; AOX, aldehyde oxidase; NANM, nicotinic acid mononucleotide; NAR, nicotinic acid riboside; NAM, nicotinamide; NMN, nicotinamide mononucleotide; NR, nicotinamide riboside; NAD, nicotinamide adenine dinucleotide; NNO, NAM N-oxide; MNA, N1-methylniacinamide; 2PY, N1-methyl-2-pyridone-5-carboxamide; 4PY, N1-methyl-4-pyridone-3-carboxamide; PARP1, poly ADP-ribose polymerase 1
